Curated chemical-gene interactions, Comparative Toxicogenomics Database
Organism: Homo sapiens

The compound results in decreased secretion of protein:
- IL10, TNF (PMID 9819297)
- IL13, LTC4S (PMID 16083514)
- CXCL10 (PMID 17996064)
- TGFB1 (PMID 37020384)

The compound results in decreased expression of protein:
- MMP9, PDE4D, SMAD1, SMAD4, TIMP1, VIM (PMID 37020384)

The compound results in decreased expression of mRNA:
- MMP9, TIMP1 (PMID 37020384)
- IL13 (PMID 16083514)

The compound results in increased expression of mRNA:
- AREG (PMID 15284208)
- CDH1 (PMID 37020384)

The compound results in increased expression of protein:
- CDH1 (PMID 37020384)
- SOCS3 (PMID 23782265)

The compound results in decreased activity of protein:
- CFTR (PMID 15611099)
- KCNH2 (PMID 17146843)

The compound results in increased activity of protein:
- CFTR (PMID 12714375)

Interactions in context:
- PDE4D protein inhibits the reaction [the compound results in increased expression of CDH1 protein] (PMID 37020384)
- the compound promotes the reaction [CFTR protein affects the secretion of Chlorides] (PMID 12714375)
- the compound inhibits the reaction [Atrazine inhibits the reaction [FSHB protein results in increased expression of CYP19A1 mRNA]] (PMID 28859905)
- the compound inhibits the reaction [Atrazine inhibits the reaction [FSHB protein results in increased expression of STAR mRNA]] (PMID 28859905)
- the compound promotes the reaction [IL1B protein results in increased abundance of Cyclic AMP] (PMID 8904084)
- the compound promotes the reaction [TNF protein results in increased expression of IL6 mRNA] (PMID 24771768)
- N-(2-(4-bromocinnamylamino)ethyl)-5-isoquinolinesulfonamide inhibits the reaction [the compound inhibits the reaction [N-Formylmethionine Leucyl-Phenylalanine results in increased expression of ITGAM protein]] (PMID 21457779)
- the compound inhibits the reaction [N-Formylmethionine Leucyl-Phenylalanine results in increased expression of ITGAM protein] (PMID 21457779)
- PDE4D protein inhibits the reaction [the compound results in decreased expression of MMP9 protein] (PMID 37020384)
- [Albuterol co-treated with the compound] results in increased expression of PDE4A mRNA (PMID 10763856)
- [Albuterol co-treated with the compound] results in increased expression of PDE4B mRNA (PMID 10763856)
- PDE4D protein inhibits the reaction [the compound results in decreased expression of TIMP1 protein] (PMID 37020384)
- PDE4D protein inhibits the reaction [the compound results in decreased expression of VIM protein] (PMID 37020384)
- [Colforsin co-treated with the compound] inhibits the reaction [lipopolysaccharide, Escherichia coli O111 B4 results in increased expression of SELE protein] (PMID 8780174)
- [Colforsin co-treated with the compound] inhibits the reaction [Tetradecanoylphorbol Acetate results in increased expression of SELE protein] (PMID 8780174)
- [Colforsin co-treated with the compound] inhibits the reaction [TNF protein results in increased expression of SELE protein] (PMID 8780174)
- [Colforsin co-treated with the compound] inhibits the reaction [TNF protein results in increased secretion of SELE protein] (PMID 8780174)
- 2-(2-chloro-4-iodophenylamino)-N-cyclopropylmethoxy-3,4-difluorobenzamide inhibits the reaction [[[Colforsin co-treated with the compound] results in increased abundance of Cyclic AMP] which results in increased expression of SOCS3 protein] (PMID 23782265)
- [[Colforsin co-treated with the compound] results in increased abundance of Cyclic AMP] which results in increased expression of SOCS3 protein (PMID 23782265)
- dorsomorphin inhibits the reaction [[[Colforsin co-treated with the compound] results in increased abundance of Cyclic AMP] which results in increased expression of SOCS3 protein] (PMID 23782265)
- the compound inhibits the reaction [Lipopolysaccharides results in increased expression of TNF protein] (PMID 8937731)

Effects on cell and tissue processes:
- [N-Formylmethionine Leucyl-Phenylalanine co-treated with the compound] results in increased activation of protein kinase A activity, in Neutrophils, Cells, Cultured (PMID 21457779)
- the compound results in decreased apoptotic process, in Granulocytes (PMID 9312165)
- N-Formylmethionine Leucyl-Phenylalanine promotes the reaction [the compound affects cAMP metabolic process], in Neutrophils, Cells, Cultured (PMID 21457779)
- N-Formylmethionine Leucyl-Phenylalanine promotes the reaction [[the compound affects cAMP metabolic process] which results in increased abundance of Cyclic AMP], in Neutrophils, Cells, Cultured (PMID 21457779)
- the compound affects cAMP metabolic process, in Neutrophils, Cells, Cultured (PMID 21457779)
- [the compound affects cAMP metabolic process] which results in increased abundance of Cyclic AMP, in Neutrophils, Cells, Cultured (PMID 21457779)
- the compound promotes the reaction [Dinoprostone results in decreased cell chemotaxis], in Neutrophils (PMID 8680723)
- the compound results in decreased cell chemotaxis, in Neutrophils (PMID 8680723)
- the compound results in decreased cell chemotaxis, in Placenta, Cell Line, Tumor (PMID 37020384)
- the compound results in decreased epithelial to mesenchymal transition, in Placenta, Cell Line, Tumor (PMID 37020384)
- the compound results in decreased positive regulation of cyclic-nucleotide phosphodiesterase activity, in Neutrophils, Cells, Cultured (PMID 21457779)
- [the compound results in decreased positive regulation of cyclic-nucleotide phosphodiesterase activity] which results in increased abundance of Cyclic AMP, in Neutrophils, Cells, Cultured (PMID 21457779)
- the compound inhibits the reaction [SERPINC1 protein results in increased positive regulation of lymphocyte chemotaxis], in Lymphocytes (PMID 11801740)
- the compound inhibits the reaction [SERPINC1 protein results in increased positive regulation of monocyte chemotaxis], in Monocytes (PMID 11801740)
- the compound inhibits the reaction [SERPINC1 protein results in increased positive regulation of neutrophil chemotaxis], in Neutrophils (PMID 11801740)
- N-(2-(4-bromocinnamylamino)ethyl)-5-isoquinolinesulfonamide inhibits the reaction [the compound inhibits the reaction [N-Formylmethionine Leucyl-Phenylalanine results in increased positive regulation of reactive oxygen species biosynthetic process]], in Neutrophils, Cells, Cultured (PMID 21457779)
- the compound inhibits the reaction [N-Formylmethionine Leucyl-Phenylalanine results in increased positive regulation of reactive oxygen species biosynthetic process], in Neutrophils, Cells, Cultured (PMID 21457779)
- KT 5720 inhibits the reaction [the compound inhibits the reaction [N-Formylmethionine Leucyl-Phenylalanine results in increased positive regulation of superoxide anion generation]], in Neutrophils, Cells, Cultured (PMID 21457779)
- N-(2-(4-bromocinnamylamino)ethyl)-5-isoquinolinesulfonamide inhibits the reaction [the compound inhibits the reaction [N-Formylmethionine Leucyl-Phenylalanine results in increased positive regulation of superoxide anion generation]], in Neutrophils, Cells, Cultured (PMID 21457779)
- the compound inhibits the reaction [N-Formylmethionine Leucyl-Phenylalanine results in increased positive regulation of superoxide anion generation], in Neutrophils, Cells, Cultured (PMID 21457779)
- the compound results in decreased wound healing, spreading of cells, in Placenta, Cell Line, Tumor (PMID 37020384)

Compound: Rolipram (MeSH D020889)
